EGFR-Dependent Extracellular Matrix Protein Interactions Might Light a Candle in Cell Behavior of Non-Small Cell Lung Cancer
EGFR-Dependent Extracellular Matrix Protein Interactions Might Light a Candle in Cell Behavior of Non-Small Cell Lung Cancer. Sarah Sayed Hassanein, et al. Front Oncol. 2021;11:766659. PMC8714827, F3

Dual effect of ECM glycoproteins and proteoglycans in lung cancer. Tumor-promoting glycoproteins (e.g., laminin 5 and fibronectin); laminin expression enhances phospho-EGFR or phospho-Akt expression and loss of PTEN; fibronectin activates toll-like receptors (TLRs) to promote NF-κB activation as well as EGFR-dependent Akt/mTOR/p70S6K signaling pathway; and thus, it stimulates cell proliferation and differentiation in lung cancer. Tumor-promoting proteoglycans (e.g., GPC5) prompted cell migration and metastasis. Tumor-suppressing glycoproteins (e.g., fibulins1,3, and 5) compete with EGF and inhibit EGFR activation. Tumor-suppressing proteoglycans (e.g., GPC3 and SDC‐1) can regulate EGF and many intracellular signaling pathways inhibiting cell invasion and migration. Blue arrows for stimulation; dashed red arrows for cellular effect; and red “T” sign for inhibition.

Candidate Homo sapiens genes, from OCR of the figure and alias matching: SRC, GRB2, MYD88, PTEN, MTOR, EGF, EGFR
Candidate Mus musculus genes, from OCR of the figure and alias matching: Src, Grb2, ras, Myd88, Pten, Mtor, Egf, Egfr
